# apoptosis-inducing factor 2
KEGG ortholog K22745
Symbol: AIFM2

[Pathways]
* p53 signaling pathway (map04115)

[Genes in model organisms]
* Homo sapiens (human): AIFM2
* Mus musculus (house mouse): Aifm2
* Saccharomyces cerevisiae (budding yeast): AIF1
* Arabidopsis thaliana (thale cress): AT3G44190, AT5G22140
* Rattus norvegicus (rat): Aifm2
* Danio rerio (zebrafish): aifm2

[References]
* Ohiro Y et al. A novel p53-inducible apoptogenic gene, PRG3, encodes a homologue of the apoptosis-inducing factor (AIF). FEBS Lett 524:163-71 (2002) doi:10.1016/S0014-5793(02)03049-1
